Regulon: Thr_leader regulon
Species: Photobacterium profundum SS9
Database: RegPrecise 3
Biological process: Threonine biosynthesis
Regulator family: RF00506
Regulog: Thr_leader - Vibrionales
Regulator type: RNA regulatory element
Size: 3 genes in 1 operons
Method: comparative genomics reconstruction; positions are relative to the first gene's start codon

Regulated operons:
Operon thrA-thrB-thrC
  Element: TATCAGCACAACCAC... at -211 (score 76.4)
  thrA (PBPRA0552): Aspartokinase (EC 2.7.2.4) / Homoserine dehydrogenase (EC 1.1.1.3)
  thrB (PBPRA0553): Homoserine kinase (EC 2.7.1.39)
  thrC (PBPRA0554): Threonine synthase (EC 4.2.3.1)
